Curated lipid reactions of one Homo sapiens enzyme (SwissLipids):

- H2O + oleamide => (9Z)-octadecenoate + NH4+ [RHEA:26507]
- N-(9Z-octadecenoyl) ethanolamine + H2O => ethanolamine + (9Z)-octadecenoate [RHEA:45061]

Name of this entry: FAAH2 (Fatty-acid amide hydrolase 2, Q6GMR7), Homo sapiens.